Monoglycerides
Homo sapiens, Comparative Toxicogenomics Database, MeSH D050178

Interactions in context:
- PNLIPRP2 protein results in increased metabolism of Monoglycerides (PMID 17401110)

Effects on cell and tissue processes:
- [[Cadmium Chloride results in increased abundance of Cadmium] which affects fatty acid metabolic process] which affects the abundance of Monoglycerides, in Adipocytes, Cells, Cultured (PMID 35301059)
- [mono-(2-ethylhexyl)phthalate affects glycerolipid biosynthetic process] which affects the abundance of Monoglycerides, in Placenta, Trophoblasts, Cells, Cultured (PMID 30810372)
